Candidate Homo sapiens genes, from OCR of the figure and alias matching: SLC10A1, ERVW-4, ERVK-9, ERVK-11, ERVK-19

Caption: The lifecycle of hepatitis B virus (HBV) focusing on viral genome replication. HBV polymerase has several crucial roles in viral replication. Polymerase inhibitors block the reverse transcription pathway, namely RNA-dependent minus-strand DNA synthesis; they also block DNA-dependent plus-strand DNA synthesis, thereby suppressing the recycling step for cccDNA amplification.
Paper: Chronic Hepatitis B Treatment Strategies Using Polymerase Inhibitor-Based Combination Therapy. Eriko Ohsaki, et al. Viruses. 2021 Sep;13(9):1691. PMC8473100, F1
Pathway figure: Chronic Hepatitis B Treatment Strategies Using Polymerase Inhibitor-Based Combination Therapy
